PI metabolism and the PI3K/AKT signaling pathway in cell dynamics
Phosphoinositide signaling at the cytoskeleton in the regulation of cell dynamics. Xiaoting Hou, et al. Cell Death Dis. 2025 Dec;16(1). PMC11997203, F1

This diagram provides a comprehensive overview of PI metabolism within the cellular environment, highlighting the structure of the inositol ring with the 3rd, 4th, and 5th hydroxyl groups capable of phosphorylation. This process generates seven distinct PIPn isomers, whose interconversion is facilitated by PIPn kinases, phosphatases, and phospholipases—critical enzymes in this metabolic pathway. The diagram also highlights the PI3K/AKT signaling pathway, a key downstream effector of PIPn metabolism that regulates various cellular processes, particularly cell dynamics such as motility and adhesion. Notably, PtdIns(4,5)P2 4-phosphatase type I/II (PIP4P1/2), also known as TMEM55B/TMEM55A, has been proposed as PtdIns(4,5)P2 4-phosphatase [172]. However, the follow-up study found PIP4P1/TMEM55B to be catalytically inactive and lacking the typical catalytic CX5R motif [173]. To reflect this controversy, PIP4P1/2 is accompanied by a question mark, denoting the ongoing debate in the field. This diagram is generated using BioRender

Possible Homo sapiens genes, matched automatically to the figure's text: PIKFYVE, PDK1, MTM1, PIP4P1, OCRL, SYNJ1, PTEN, INPP5E, IPMK, INPP4A, PKP1
